Left side:
- L-ornithine [L-ornithinium(1+)] (inside): CHEBI:46911; formula C5H13N2O2, charge 1; SMILES [NH3+]CCC[C@H]([NH3+])C(=O)[O-]
- L-arginine [L-argininium(1+)] (outside): CHEBI:32682; formula C6H15N4O2, charge 1; SMILES NC(=[NH2+])NCCC[C@H]([NH3+])C(=O)[O-]
Right side:
- L-ornithine [L-ornithinium(1+)] (outside): CHEBI:46911; formula C5H13N2O2, charge 1; SMILES [NH3+]CCC[C@H]([NH3+])C(=O)[O-]
- L-arginine [L-argininium(1+)] (inside): CHEBI:32682; formula C6H15N4O2, charge 1; SMILES NC(=[NH2+])NCCC[C@H]([NH3+])C(=O)[O-]
Reaction SMILES (left to right): [NH3+]CCC[C@H]([NH3+])C(=O)[O-].NC(=[NH2+])NCCC[C@H]([NH3+])C(=O)[O-]>>[NH3+]CCC[C@H]([NH3+])C(=O)[O-].NC(=[NH2+])NCCC[C@H]([NH3+])C(=O)[O-]
Status: approved, transport across a membrane, chemically balanced.

Enzymes curated in Swiss-Prot (19 proteins, 15 organisms):
- Halobacterium salinarum (strain ATCC 29341 / DSM 671 / R1): arcD, Arginine/ornithine antiporter ArcD (B0R9X2; physiological direction left-to-right; experimental; PMID:18930051)
- Homo sapiens (Human): SLC25A29, Mitochondrial basic amino acids transporter (Q8N8R3; experimental; PMID:24652292); SLC25A15, Mitochondrial ornithine transporter 1 (Q9Y619; experimental; PMID:12807890)
- Lactococcus lactis subsp. cremoris (strain MG1363): arcD2, Arginine/ornithine antiporter ArcD2 (A2RNI1; experimental; PMID:26324452); arcD1, Arginine/ornithine antiporter ArcD1 (A2RNI5; physiological direction left-to-right; experimental; PMID:26324452)
- Pseudomonas aeruginosa (strain ATCC 15692 / DSM 22644 / CIP 104116 / JCM 14847 / LMG 12228 / 1C / PRS 101 / PAO1): arcD, Arginine/ornithine antiporter (P18275; physiological direction left-to-right; experimental; PMID:1311296, PMID:8449902)
- Bacillus subtilis (strain 168): yvsH, Putative arginine/ornithine antiporter (O32204; by similarity)
- Bos taurus (Bovine): SLC25A29, Mitochondrial basic amino acids transporter (Q08DK7; by similarity)
- Clostridium perfringens (strain 13 / Type A): arcD, Arginine/ornithine antiporter (Q46170; by similarity)
- Escherichia coli (strain K12): ydgI, Putative arginine/ornithine antiporter (P0AAE5; physiological direction left-to-right; by similarity)
- Escherichia coli O6:H1 (strain CFT073 / ATCC 700928 / UPEC): ydgI, Putative arginine/ornithine antiporter (P0AAE6; physiological direction left-to-right; by similarity)
- Halobacterium salinarum (strain ATCC 700922 / JCM 11081 / NRC-1) (Halobacterium halobium): arcD, Arginine/ornithine antiporter ArcD (Q9HHN1; physiological direction left-to-right; by similarity)
- Latilactobacillus sakei (Lactobacillus sakei): arcD, Arginine/ornithine antiporter (O53092; by similarity)
- Mus musculus (Mouse): Slc25a29, Mitochondrial basic amino acids transporter (Q8BL03; by similarity); Slc25a15, Mitochondrial ornithine transporter 1 (Q9WVD5; by similarity)
- Pseudomonas putida (Arthrobacter siderocapsulatus): arcD, Arginine/ornithine antiporter (P41147; physiological direction left-to-right; by similarity)
- Rattus norvegicus (Rat): Slc25a15, Mitochondrial ornithine transporter 1 (A0A0G2K309; by similarity); Slc25a29, Mitochondrial basic amino acids transporter (Q5HZE0; by similarity)
- Shigella flexneri: ydgI, Putative arginine/ornithine antiporter (P0AAE7; physiological direction left-to-right; by similarity)

Literature: PMID:8449902, PMID:26324452, PMID:24652292, PMID:18930051

These participants make up RHEA:34991: L-ornithine(in) + L-arginine(out) = L-ornithine(out) + L-arginine(in)
Gene Ontology function: GO:0043858 arginine:ornithine antiporter activity
